Pathway figure: Dominant role for glucose in B cell compensation of insulin resistance
Paper: A dominant role for glucose in β cell compensation of insulin resistance. Gordon C. Weir, et al. J Clin Invest. 2007 Jan 2;117(1):81-83. PMC1716221, F1
Possible Homo sapiens genes, matched automatically to the figure's text: IGF1, INSR, IRS2, PDPK1, GCK, FOXO1

Caption: Glucose enters the β cell via glucose transporter 2 (Glut2; also known as Slc2a2) and is phosphorylated to glucose-6-phosphate (G6P) by the rate-limiting enzyme of glycolysis, Gck. Further metabolism of glucose increases the expression of Irs2, possibly through CREB phosphorylation at residue Ser133 as a result of increased cytosolic calcium levels generated via voltage-dependent calcium channels (VDCCs), the ER, and mitochondria. The calcium effect is likely mediated by calmodulin-dependent protein kinases (CaMKs). Calcium can also increase cAMP levels in β cells. Increased Irs2 activity can then activate a signalling cascade that leads to β cell replication (via FoxO1 nuclear exclusion) and β cell survival (via PKB/Akt). This pathway can be augmented by cAMP signaling through GLP1 receptors (Glp1r). The contributions of the insulin and Igf1 receptors (Insr and Igf1r, respectively) are likely to be permissive. P, phosphate group.
